A lipid-related gene of Mus musculus (LIPID MAPS Proteome Database).

EC Number: 1.3.99.-
Catalytic Activity: Isobutyryl-CoA + ETF = methylacrylyl-CoA + reduced ETF.
Cofactor: Name=FAD; Xref=ChEBI:CHEBI:57692; Evidence={ECO:0000250};
Function: Has very high activity toward isobutyryl-CoA. Is an isobutyryl-CoA dehydrogenase that functions in valine catabolism (By similarity). {ECO:0000250}.
Pathway: Amino-acid degradation; L-valine degradation.
Similarity: Belongs to the acyl-CoA dehydrogenase family. {ECO:0000305}.
Subcellular Location: Mitochondrion {ECO:0000250}.
Subunit: Homotetramer, formed by a dimer of dimers. Subunit of the large multiprotein complex ARC/DRIP (By similarity). {ECO:0000250}.
BioCyc pathways: fatty acid beta-oxidation I; valine degradation; valine degradation I
Reactome pathways: Branched-chain amino acid catabolism
GO function: acyl-CoA dehydrogenase activity (IEA); flavin adenine dinucleotide binding (IEA)
GO process: valine catabolic process (IEA)
GO component: mitochondrion (IDA)
Domains: Acyl-CoA dehydrogenase, conserved site; Acyl-CoA dehydrogenase/oxidase C-terminal; Acyl-CoA dehydrogenase/oxidase, N-terminal; Acyl-CoA dehydrogenase/oxidase, N-terminal and middle domain; Acyl-CoA oxidase/dehydrogenase, central domain

Name of this entry: Acad8, acyl-Coenzyme A dehydrogenase family, member 8 (Mus musculus).